Recruitment of the exosome to mRNA substrates

Organism: Plasmodium falciparum 3D7
Source: Malaria Parasite Metabolic Pathways (MPMP)

Roles in the map and the genes that fill them:
- 1, exosome complex exonuclease RRP41 (EC 3.1.13.1): PF3D7_1427800 (exosome complex exonuclease RRP41, putative)
- 10, exosome complex exonuclease RRP44 (EC 3.1.16.1): PF3D7_1359300 (exosome complex exonuclease RRP44)
- 2, exosome complex component RRP45 (EC 2.7.7.56): PF3D7_1364500 (exosome complex component RRP45, putative)
- 3, exosome complex component RRP43 (EC 2.7.7.56): PF3D7_1364500 (exosome complex component RRP45, putative)
- 4, exosome complex exonuclease RRP41 (EC 3.1.13.1): PF3D7_1427800 (exosome complex exonuclease RRP41, putative)
- 5, exosome complex component RRP42 (EC 2.7.7.56): PF3D7_1340100 (exosome complex component RRP42, putative)
- 6, exosome complex exonuclease RRP41 (EC 3.1.13.1): PF3D7_1427800 (exosome complex exonuclease RRP41, putative)
- 7, exosome complex component RRP4: PF3D7_0410400 (exosome complex component RRP4, putative)
- 8, exosome complex component CSL4 (EC 3.1.13.1): PF3D7_0720000 (exosome complex component CSL4, putative)
- 9, exosome complex component RRP40: PF3D7_1307000 (exosome complex component RRP40, putative)
- Rrp6 (EC 3.1.13.-): PF3D7_1449700 (exosome complex exonuclease RRP6)
- Ski-2: PF3D7_0504700 (centrosomal protein CEP120, putative)
- Ski-3: PF3D7_1310800 (tetratricopeptide repeat protein, putative)
- Ski-7: PF3D7_1357100 (elongation factor 1-alpha)
- Ski-8: PF3D7_0631000 (tetratricopeptide repeat protein, putative)

Category: Genetic Information Processing > Transcription - RNA modification and degradation
